Organism: Homo sapiens

Causal relations, from stimulus to outcome:
1. FLT3 (Receptor-type tyrosine-protein kinase FLT3) [receptor] up-regulates the activity of SHC1 by phosphorylation at Tyr427 (ELFDDPSyVNVQNLD), Tyr349 (EEPPDHQyYNDFPGK), Tyr350 (EPPDHQYyNDFPGKE).
  Evidence (PMID 10482988; Homo sapiens): Intracellular FLT3 signaling involves tyrosine phosphorylation of several cytoplasmic proteins including SHC. We have found that upon FLT3 activation SHC phosphorylation occurs at tyrosine 239/240 and 313.
2. FLT3 [receptor] increases the expression of ID1 [nuclear factor] by transcriptional regulation (indirect).
  Evidence (PMID 18559972; Mus musculus): In this study, we used specific tyrosine kinase inhibitors to identify critical target genes that are regulated by oncogenic tyrosine kinases. Using oligonucleotide microarrays, we identified genes that are either up- or down-regulated by selective small molecule inhibitors that target the ABL, PDGFβR, or FLT3 kinases. Genes induced by these inhibitors are presumably repressed by activated tyrosine kinases.Among these genes, we detected a 5- to 50-fold reduction in Id1 expression when the cancer cells were treated with inhibitors.
3. FLT3 [receptor] increases the expression of miR-155 (microRNA) by transcriptional regulation.
  Evidence (PMID 25477897; Mus musculus): The three miR-29 family members in mouse bone marrow cells reduced the level of TET2 as well as its metabolic by-product, 5hmC
4. FLT3 [receptor] up-regulates the activity of STAT5A [nuclear factor] by phosphorylation at Tyr694 (LAKAVDGyVKPQIKQ).
  Evidence (PMID 17356133; Mus musculus, 32D cell): in vitro kinase assays revealed that STAT5 is a direct target of Flt3
5. FLT3 [receptor] up-regulates the activity of AKT (protein family) (indirect).
  Evidence (PMID 16266983; Homo sapiens): We show that the presence of Flt3-ITD constitutively activates Akt (PKB), a key serine-threonine kinase within the phosphatidylinositol 3-kinase pathway.
6. TET2 (Methylcytosine dioxygenase TET2) down-regulates Proliferation (phenotype) (indirect).
  Evidence (PMID 25601757; Homo sapiens, HL-60 cell): Cell proliferation was stimulated by the knockdown of either TET2 or WT1 gene in KG-1 cells, but not additively by the co-depletion of both genes. Collectively, these results suggest that TET2 and WT1 function in the same pathway to inhibit leukemia cell proliferation and colony formation.
7. DNMT3A (DNA (cytosine-5)-methyltransferase 3A) up-regulates Differentiation (phenotype) (indirect).
  Evidence (PMID 27639498; Homo sapiens): The DNA methyltransferase 3 genes (DNMT3A and DNMT3B) encode methyltransferases that catalyze the addition of a methyl group to the cytosine residue of CpG dinucleotide; therefore they play an essential role in DNA methylation and gene silencing regulatory processes. DNMT3A function is involved in hematopoietic stem cells (HSCs) renewal and myeloid differentiation.
8. miR-132 (microRNA) represses the expression of MECP2 [nuclear factor] by post transcriptional regulation (indirect).
  Evidence (PMID 23132946; Mus musculus): In human leukemic cells with MLL rearrangements (e.g., MONOMAC-6 and THP-1 cells), we found that ectopic expression of miR-495 could significantly inhibit cell growth/proliferation and increase apoptosis while decreasing cell viability.
9. miR-199a (microRNA) up-regulates the activity of MTOR.
  Evidence (PMID 26055960; Homo sapiens): Our results suggest that activating mutation of FLT3 in AML can lead, to increased expression of miR-155, which then causes down-regulation of SPI1 and CEBPB and consequently causes block of myeloid differentiation.
10. MIR1-1 (microRNA) down-regulates the quantity of IGF1 [extracellular] by post transcriptional regulation.
  Evidence (PMID 25477897; Homo sapiens): The down-regulation of miR-29b is thought to promote DNA hypermethylation in AML since miR-29b can directly target DNMT3A, DNMT3B, and Sp1 (a transcriptional regulator of DNMT1
11. MIR1-1 (microRNA) down-regulates the quantity of PAX7 [nuclear factor] by post transcriptional regulation.
  Evidence (PMID 24708856; Homo sapiens): In this study, bioinformatic prediction combined with pathway analysis and validation by qRT-PCR revealed that miR-155 expression positively correlates with the expression of the AP-1 genes c-JUN and FOS, which are known to induce myeloid differentiation
12. MYC (Myc proto-oncogene protein) [nuclear factor] up-regulates Proliferation (phenotype) (indirect).
  Evidence (PMID 9552384; Homo sapiens): C-myc has emerged as one of the central regulators of mammalian cell proliferation.
13. SP1 (Transcription factor Sp1) [nuclear factor] increases the expression of ID1 [nuclear factor] by transcriptional regulation (indirect).
  Evidence (PMID 18025157; Homo sapiens): We show that the ID1 and ID2 promoters are activated by PML-RARalpha but, unexpectedly, not by wild-type RARalpha/RXR. Our data support a model in which the PML-RARalpha fusion protein regulates a novel class of target genes by interaction with the Sp1 and NF-Y transcription factors, without directly binding to the DNA, defining a gain-of-function for the oncoprotein.
14. SPI1 (Transcription factor PU.1) [nuclear factor] increases the expression of miR-338 (microRNA) by transcriptional regulation (indirect).
  Evidence (PMID 23132946; Homo sapiens): We then showed that ectopic expression of MLL fusion genes in both human and mouse normal hematopoietic stem/progenitor cells could significantly down-regulate endogenous expression of miR-495 and that the depletion of MLL fusions resulted in the up-regulation of miR-495. Thus, our data suggest that there is an MLL-fusion–mediated negative regulation of the production of miR-495 in hematopoietic cells.
15. SPI1 [nuclear factor] up-regulates Differentiation (phenotype) (indirect).
  Evidence (PMID 12130514; Mus musculus, myeloid progenitor cell): The transcription factor PU.1 is required for normal blood cell development. PU.1 regulates the expression of a number of crucial myeloid genes, such as the macrophage colony-stimulating factor (M-CSF) receptor, the granulocyte colony-stimulating factor (G-CSF) receptor, and the granulocyte-macrophage colony-stimulating factor (GM-CSF) receptor. Myeloid cells derived from PU.1(-/-) mice are blocked at the earliest stage of myeloid differentiation, similar to the blast cells that are the hallmark of human acute myeloid leukemia (AML). These facts led us to hypothesize that molecular abnormalities involving the PU.1 gene could contribute to the development of AML.
16. SPI1 [nuclear factor] increases the expression of miR-155 (microRNA) by transcriptional regulation (indirect).
  Evidence (PMID 25092144; Homo sapiens): We showed a strong induction of miR-155 promoter activity by p65. We demonstrate that NF-κB (p65) directly binds to the miR-155 promoter in FLT3-ITD-associated MV4;11 cells.
17. RUNX1 (Runt-related transcription factor 1) [nuclear factor] increases the expression of hsa-mir-223 (microRNA) by transcriptional regulation (indirect).
  Evidence (PMID 25092144; Homo sapiens): We could show that STAT5 is involved in miR-155 induction. STAT5 knockdown in FLT3-ITD model systems reduced miR-155 expression in vitro and in vivo. In silico analyses predicted an STAT binding site in the miR-155 promoter.
18. RUNX1 [nuclear factor] increases the expression of miR-155 (microRNA) by transcriptional regulation (indirect).
  Evidence (PMID 26910834; Homo sapiens): RUNX1high was positively associated with miR-155, miR-125a, miR-99b, miR-133a, miR-130a, miR-25 and miR-92a-1. MiR-155 was previously found to function as an oncogene in CN-AML
19. RUNX1 [nuclear factor] up-regulates Differentiation (phenotype) (indirect).
  Evidence (PMID 19334039; Homo sapiens): AML1/RUNX1 mutants play a central role in the pathogenesis of MDS/AML. Both AML1 mutants are initiating factors for MDS-genesis by inhibiting differentiation of hematopoietic stem cells, and Ni-type mutant requires acquisition of proliferation ability.
20. TWIST1 (Twist-related protein 1) [nuclear factor] increases the expression of mir-10b (microRNA) by transcriptional regulation (indirect).
  Evidence (PMID 23132946; Homo sapiens): We then showed that ectopic expression of MLL fusion genes in both human and mouse normal hematopoietic stem/progenitor cells could significantly down-regulate endogenous expression of miR-495 and that the depletion of MLL fusions resulted in the up-regulation of miR-495. Thus, our data suggest that there is an MLL-fusion–mediated negative regulation of the production of miR-495 in hematopoietic cells.
21. KLF2 (Krueppel-like factor 2) [nuclear factor] up-regulates the quantity of mir-143 (microRNA) by transcriptional regulation.
  Evidence (PMID 25477897; Homo sapiens): Overexpression of miR-155 leads to the activation of the PI3K-Akt pathway through negative regulation of Src Homology 2 domain-containing Inositol-5-Phosphatase (SHIP1).
22. NfKb-p65/p50 (complex: NFKB1, RELA) [nuclear factor] up-regulates the quantity of miR-155 (microRNA) by transcriptional regulation (indirect).
  Evidence (PMID 26055960; Homo sapiens): Our results suggest that activating mutation of FLT3 in AML can lead, to increased expression of miR-155, which then causes down-regulation of SPI1 and CEBPB and consequently causes block of myeloid differentiation.
23. AP1 (complex: FOS, JUN) [nuclear factor] up-regulates Proliferation (phenotype) (indirect).
  Evidence (PMID 9878062; Homo sapiens): AP‐1 proteins, including c‐Fos and c‐Jun, are prominent nuclear targets of growth factor induced signaling, making AP‐1 a candidate nuclear effector of growth factor induced proliferation.
24. SHC1 (SHC-transforming protein 1) up-regulates INPP5D by binding.
  Evidence (PMID 10207047; Homo sapiens, B-lymphocyte): The results indicate that ship, shc, and grb2 form a ternary complex in stimulated b cells, with grb2 stabilizing the interaction between shc and ship. The interactions between shc, grb2, and ship are therefore analogous to the interactions between shc, grb2, and sos. Shc and grb2 may help to localize ship to the cell membrane, regulating ship's inhibitory function following bcr stimulation.
25. MTOR (Serine/threonine-protein kinase mTOR) up-regulates Proliferation (phenotype) (indirect).
  Evidence (PMID 15829723; Homo sapiens, skeletal muscle): Phosphorylation of mTOR by Akt leads to mTOR activation (40, 52) and the subsequent activation of p70S6K (47). This latter event has great potential importance for the promotion of muscle growth by the IGF-I/Akt/mTOR pathway, because p70S6k is a potent stimulator of protein synthesis that can be activated by increases in muscle contraction
  Evidence (PMID 20508131; Homo sapiens, HEK-293 cell): The mammalian target of rapamycin complex 1 (mTORC1) integrates mitogen and nutrient signals to control cell proliferation and cell size.
26. MTOR up-regulates the activity of AKT (protein family) by phosphorylation at Ser473 (RPHFPQFsYSASGTA); acting in mTORC2.
  Evidence (PMID 21592956; Homo sapiens, blood platelet): Protein kinase B (PKB, Akt) is a Ser/Thr kinase involved in the regulation of cell survival, proliferation, and metabolism and is activated by dual phosphorylation on Thr(308) in the activation loop and Ser(473) in the hydrophobic motif. It plays a contributory role to platelet function, although little is known about its regulation. In this study, we investigated the role of the mammalian target of rapamycin complex (mTORC)-2 in Akt regulation using the recently identified small molecule ATP competitive mTOR inhibitors PP242 and Torin1.
  Evidence (PMID 15718470; Homo sapiens, HT-29 cell, A-549 cell): The rictor-mtor complex directly phosphorylated akt/pkb on ser473 in vitro and facilitated thr308 phosphorylation by pdk1
27. AKT (protein family: AKT1, AKT2, AKT3) up-regulates MTOR (indirect).
  Evidence (PMID 12782654; Homo sapiens, muscle, skeletal muscle): It was shown recently that akt activates mtor through direct phosphorylation of tsc2 the serine/threonine kinase akt is an upstream positive regulator of the mammalian target of rapamycin (mtor). However, the mechanism by which akt activates mtor is not fully understood. The known pathway by which akt activates mtor is via direct phosphorylation and tuberous sclerosis complex 2 (tsc2), which is a negative regulator of mtor.
28. AKT (protein family) up-regulates the activity of MDM2 by phosphorylation at Ser188 (RKRHKSDsISLSFDE), Ser166 (SSRRRAIsETEENSD), Ser186 (RQRKRHKsDSISLSF).
  Evidence (PMID 15169778; Homo sapiens): Stabilization of mdm2 via decreased ubiquitination is mediated by protein kinase b/akt-dependent phosphorylationhere we show that pkb inhibits mdm2 self-ubiquitination via phosphorylation of mdm2 on ser(166) and ser(188)
  Evidence (PMID 15169778; Homo sapiens): Stabilization of mdm2 via decreased ubiquitination is mediated by protein kinase b/akt-dependent phosphorylation.
  Evidence (PMID 11504915; Homo sapiens): Mitogen-induced activation of phosphatidylinositol 3-kinase (pi3-kinase) and its downstream target, the akt/pkb serine-threonine kinase, results in phosphorylation of mdm2 on serine 166 and serine 186. Phosphorylation on these sites is necessary for translocation of mdm2 from the cytoplasm into the nucleus.Both akt expression and serum treatment induced phosphorylation of mdm2 at ser186.
29. miR-155 (microRNA) increases the expression of FOS [nuclear factor] by post transcriptional regulation.
  Evidence (PMID 24708856; Homo sapiens): We found overexpression of miR-155 led to increase in cJUN, FOS and TRIB2, and decrease in MEIS1, GFI1, cMYC and JARID2.
30. miR-155 (microRNA) represses the expression of CEBPB [nuclear factor] by post transcriptional regulation.
  Evidence (PMID 25477897; Homo sapiens): The down-regulation of miR-29b is thought to promote DNA hypermethylation in AML since miR-29b can directly target DNMT3A, DNMT3B, and Sp1 (a transcriptional regulator of DNMT3
31. ID1 (DNA-binding protein inhibitor ID-1) [nuclear factor] up-regulates AKT (protein family) by binding.
  Evidence (PMID 26084673; Homo sapiens, Kasumi-1 cell): We have determined that Id1 physically interacts with AKT1, through its C-terminal region, and promotes AKT1 phosphorylation;
32. STAT5A (Signal transducer and activator of transcription 5A) [nuclear factor] up-regulates Proliferation (phenotype) (indirect).
  Evidence (PMID 15353555; Homo sapiens, culture condition:CD34+ cell): Here we report that a persistent activation of STAT5A in human CD34+ cells results in enhanced self-renewal. STAT5A drives the expression of a number of proto-oncogenes and cytokines in human CD34+ cells, as well as a number of erythroid-specific genes, favoring erythroid over myeloid differentiation and providing a long-term proliferative advantage for erythroid progenitors.
  Evidence (PMID 10072077; Homo sapiens): Here, we demonstrate that, while lymphoid development is normal, Stat5a/b mutant peripheral T cells are profoundly deficient in proliferation and fail to undergo cell cycle progression or to express genes controlling cell cycle progression
33. STAT5A [nuclear factor] increases the expression of miR-155 (microRNA) by transcriptional regulation (indirect).
  Evidence (PMID 23132946; Homo sapiens): We then showed that ectopic expression of MLL fusion genes in both human and mouse normal hematopoietic stem/progenitor cells could significantly down-regulate endogenous expression of miR-495 and that the depletion of MLL fusions resulted in the up-regulation of miR-495. Thus, our data suggest that there is an MLL-fusion–mediated negative regulation of the production of miR-495 in hematopoietic cells.
34. MDM2 (E3 ubiquitin-protein ligase Mdm2) destabilizes TP53 [nuclear factor] by ubiquitination.
  Evidence (PMID 22337874; Homo sapiens): The E3 ubiquitin ligase, MDM2, uses a dual-site mechanism to ubiquitinate and degrade the tumor suppressor protein p53, involving interactions with the N-terminal hydrophobic pocket and the acidic domain of MDM2.
  Evidence (PMID 10935507; Homo sapiens): Many posttranslational modifications of p53, such as phosphorylation, dephosphorylation, acetylation and ribosylation, have been shown to occur following cellular stress. Some of these modifications may activate the p53 protein, interfere with MDM2 binding and/or dictate cellular localization of p53.
  Evidence (PMID 23150757; Homo sapiens): Dual Roles of MDM2 in the Regulation of p53: Ubiquitination Dependent and Ubiquitination Independent Mechanisms of MDM2 Repression of p53 Activity
35. INPP5D (Phosphatidylinositol 3,4,5-trisphosphate 5-phosphatase 1) down-regulates the quantity of PIP3 (small molecule) [receptor] by chemical modification.
  Evidence (PMID 12421919; Homo sapiens): Two inositol phosphatases implicated in the degradation of PI(3, 4, 5)P3, namely the 5_ phosphatase Src homology 2 domain containing inositol polyphosphate phosphatase (SHIP) and the 3_ phosphatase and tensin homolog deleted on chromosome ten
36. PIP3 (small molecule) [receptor] up-regulates the activity of PDPK1 by relocalization.
  Evidence (PMID 9637919; Chlorocebus aethiops): In response to PDGF, binding of ptdlns (3,4,5)p3 and/or ptdlns(3,4)p2 to the PH domain of PDK-1 causes its translocation to the plasma membrane where it co-localises with PKB, significantly contributing to the scale of PKB activation.
  Evidence (PMID 21798082; Homo sapiens): Pip3 acts in turn as a docking site for two kinases, phosphoinositide-dependent kinase 1 (PDK1) and AKT, and the subsequent phosphorylation of AKT at serine 308 by PDK1, leading to AKT activation.
37. PIP3 (small molecule) [receptor] up-regulates the activity of PDPK1 by chemical activation.
  Evidence (PMID 9094314; in vitro): We tested the kinase in the presence of several inositol phospholipids and found that only low micromolar concentrations of the D enantiomers of either phosphatidylinositol 3,4,5-triphosphate (PtdIns(3,4,5)P3) or PtdIns(3,4)P2 were effective in potently activating the kinase, which has been named PtdIns(3,4,5)P3-dependent protein kinase-1 (PDK1)
  Evidence (PMID 19951971; Homo sapiens): PIP3 recruits PDK1 and AKT to the plasma membrane, where PDK1 phosphorylates AKT on Thr308 in the activation loop of the kinase domain.
38. TP53 (Cellular tumor antigen p53) [nuclear factor] increases the expression of MDM2 by transcriptional regulation (indirect).
  Evidence (PMID 7958853; Mus musculus): The p53 tumor suppressor protein trans-activates mdm2 itself, which is therefore considered a component of a p53 negative feedback loop.
39. TP53 [nuclear factor] down-regulates the activity of BCL2 by binding.
  Evidence (PMID 19007744; Homo sapiens; Cytosolic p53): Mechanistic insights into the mitochondrial function of wtp53 came when it was realized that mitochondrially translocated p53 interacts directly with members of the Bcl-2 family, which are central in governing the induction of mitochondrial outer membrane permeabilization. In response to stress, wtp53 interacts with and neutralizes the anti-apoptotic members Bcl-xL and Bcl-2. This interaction stimulates MOMP and subsequent apoptosis
40. PDPK1 (3-phosphoinositide-dependent protein kinase 1) up-regulates the activity of AKT (protein family) by phosphorylation at Thr308 (KDGATMKtFCGTPEY).
  Evidence (PMID 15743829; Homo sapiens): 3-phosphoinositide-dependent kinase 1 (PDK1) phosphorylates the activation loop of a number of protein serine/threonine kinases of the AGC kinase superfamily, including protein kinase B (PKB; also called Akt),
  Evidence (PMID 15718470; Homo sapiens): Akt/PKB activation requires the phosphorylation of Thr308 in the activation loop by the phosphoinositide-dependent kinase 1 (PDK1) and Ser473 within the carboxyl-terminal hydrophobic motif by an unknown kinase.
  Evidence (PMID 9512493; Homo sapiens, muscle, skeletal muscle, myotube): The activation of PKBbeta and PKBamma by PDK11 was accompanied by the phosphorylation of the residues equivalent to Thr308 in PKBalpha, namely Thr309 (PKBbeta) and Thr305 (PKBgamma)
  Evidence (PMID 10226025; Rattus norvegicus, brain): Protein kinase B (PKB) is activated by phosphorylation of Thr308 and of Ser473. Thr308 is phosphorylated by the 3-phosphoinositide-dependent protein kinase-1 (PDK1) but the identity of the kinase that phosphorylates Ser473 (provisionally termed PDK2) is unknown.
  Evidence (PMID 12808134; Mus musculus): Akt1 and akt2 are phosphorylated and activated by the protein kinase pdk1 at thr-308 or thr-309, respectively, in the activation t-loop, and further activation occurs through phosphorylation at ser-473 or ser-474, respectively. In this paper, we demonstrate that this is indeed the case, and report the purification and initial characterization of a 3 phosphoinositide-dependent protein kinase, pdk1, which activates pkb by phosphorylating it at thr308. Akt is directly phosphorylated and activated by pdk1. Akt/pkb activation requires the phosphorylation of thr308 in the activation loop by the phosphoinositide-dependent kinase 1 (pdk1).
41. BCL2 (Apoptosis regulator Bcl-2) down-regulates Apoptosis (phenotype) (indirect).
  Evidence (PMID 1286168; Homo sapiens): Bcl-2 functions to inhibit apoptosis in a variety of in vitro and in vivo experiments, suggesting interference with a central mechanism of apoptosis

Genes: AKT1, AKT2, AKT3, BCL2, CEBPB, DNMT3A, FLT3, FOS, ID1, IGF1, INPP5D, JUN, KLF2, MDM2, MECP2, MTOR, MYC, NFKB1, PAX7, PDPK1, RELA, RUNX1, SHC1, SP1, SPI1, STAT5A, TET2, TP53, TWIST1

Pathway: miRNA in AML
SIGNOR pathway: SIGNOR-AML_miRNA